Relations of Homo sapiens COQ3 in Comparative Toxicogenomics Database, through Pathway Commons
Gene-to-gene relations here were derived automatically, often by joining two papers through a shared chemical. They need not mean that one gene acts on the other.

COQ3 has its state changed by AQP7 [PMID 11972053, 32406909]; AQP9 [PMID 11972053, 19341753, 32406909]; AS3MT [PMID 28537708, 32406909]; CTSL [PMID 23968587, 32406909]; GSTO1 [PMID 16930657, 32406909]; PNP [PMID 12928150, 19248796, 32406909]; SLCO1B1 [PMID 16479312, 32406909].
COQ3 is affected by 2,3,7,8-tetrachlorodibenzodioxine [PMID 21632981]; Lactic Acid [PMID 30851411]; acrylamide [PMID 32763439]; aristolochic acid A [PMID 33212167]; arsenite(3-) [PMID 32406909]; atrazine [PMID 22378314]; benzo[a]pyrene [PMID 27901495]; bisphenol A [PMID 31601247]; cadmium atom [PMID 35301059, 37325564]; calcitriol [PMID 21592394]; carbonyl cyanide p-trifluoromethoxyphenylhydrazone [PMID 21308897]; cisplatin [PMID 27392435]; copper(II) sulfate [PMID 19549813]; cyclosporin A [PMID 20106945]; dicrotophos [PMID 28302478]; dioxygen [PMID 26516004]; isobutanol [PMID 29432896]; paracetamol [PMID 25704631]; quercetin [PMID 21632981]; quercitrin [PMID 25193878]; sunitinib [PMID 31533062]; testosterone [PMID 21592394]; thapsigargin [PMID 22378314]; tunicamycin [PMID 22378314]; urethane [PMID 28818685].
COQ3 is affected by valproic acid [PMID 23179753, 25979313, 29154799]; vorinostat [PMID 27188386]; zoledronic acid [PMID 24714768].
COQ3 is in a complex with G3BP1.